MRPL39 (Homo sapiens): relations recorded in Comparative Toxicogenomics Database
Gene-to-gene relations here were derived automatically, often by joining two papers through a shared chemical. They need not mean that one gene acts on the other.

MRPL39 has its expression controlled by FGF2 [PMID 37664457].
MRPL39 has its state changed by AQP7 [PMID 11972053, 32406909]; AQP9 [PMID 11972053, 19341753, 32406909]; AS3MT [PMID 28537708, 32406909]; CTSL [PMID 23968587, 32406909]; GSTO1 [PMID 16930657, 32406909]; OGA; PNP [PMID 12928150, 19248796, 32406909]; SLCO1B1 [PMID 16479312, 32406909].
MRPL39 is affected by 2,3,7,8-tetrachlorodibenzodioxine [PMID 21570461, 22574217, 24680724]; Bisphenol B [PMID 34186270]; Vincristine [PMID 23649840]; aflatoxin B1 [PMID 27153756]; all-trans-retinoic acid [PMID 33167477]; arsenite(3-) [PMID 32406909]; atrazine [PMID 22378314, 31315571]; avobenzone [PMID 31016361]; benzo[a]pyrene diol epoxide I [PMID 20382639]; bisphenol A [PMID 22576693, 29275510, 33376534]; bisphenol F [PMID 34186270]; cisplatin [PMID 27392435]; cylindrospermopsin [PMID 24921660]; deoxynivalenol [PMID 31863870]; dicrotophos [PMID 28302478]; doxorubicin [PMID 29803840]; enzyme inhibitor [PMID 23301498]; ethyl methanesulfonate [PMID 23649840]; hydralazine [PMID 17183730]; ivermectin [PMID 32959892]; lipopolysaccharide [PMID 31059760]; paracetamol [PMID 21420995, 25704631, 29067470, 31059760]; quercetin [PMID 21632981]; ribonucleotide; urethane [PMID 28818685].
MRPL39 is affected by valproic acid [PMID 17183730, 23179753, 27188386]; vorinostat [PMID 27188386].
MRPL39 is in a complex with G3BP1.